Genetic causes of porto-sinusoidal vascular disease
Organism: Homo sapiens. WikiPathways WP5269.
Classified as: disease pathway; X-linked agammaglobulinemia; chronic granulomatous disease; Adams-Oliver syndrome; portal hypertension

Porto sinusoidal vascular disease (PSVD), or formerly known as idiopathic portal vein hypertension (INCPH), is a condition with often unclear origin. There are currently three genes directly linked to this condition: C4orf54, a protein with unknown function, DGUOK, a desoxyguanosine kinase involved in purine metabolism, and KCNN3, a potassium channel regulated i.a. via estradiol. 
Additionally, some genetic syndromes show increased portal vein hypertension as one of their symptoms/phenotypes. These syndromes are X-linked agammaglobulinemia, Adams-Oliver syndrome, chronic granulomatous disease and Shwachmann syndrome.
X-linked agammaglobulinemia (XLA) is caused by mutations in BTK. BTK is involved in signal transduction from virus single stranded RNA recognition by toll like receptors (TLR8 and TLR9) to NFKB1 mediated gene expression as response. 
Adams-Oliver Syndrome can be caused by mutations in RBPJ, ARHGAP31, DOCK6, DLL4, EOGT and NOTCH1. Most of these genes are involved in the Notch pathway but there is also a link via RAC1 to the phagocyte NADPH oxidase complex (ComplexPortal). 
Mutations in some proteins of this complex (CYBA, NCF1, NCF2 or NCF4), or their chaperones (CYBC1) can cause chronic granulomatous disease.  Shwachmann syndrome is caused by mutations in SBDS or EFL1 which are both part of the pre-60S ribosomal subunit and are responsible for cleaving off the EIF6 protein for maturation to 60S ribosomal subunit.

Steps of the pathway:
- C4orf54 is linked to unknown function
- viral RNA stimulates TLR9
- viral RNA stimulates TLR8
- IBTK -| BTK (PMID 11577348)
- BTK => BTK
- BTK stimulates NFKB1 (PMID 17932028)
- BTK => BTK (stimulated by TLR9, TLR8; PMID 17932028)
- COX4I2 drives transcription or translation of COX4I2 (inhibited by CXXC5; stimulated by RBPJ, CHCHD2; PMID 23303788)
- EBNA2 stimulates RBPJ (PMID 8016657, 9874765)
- RBPJ binds NOTCH1 (PMID 10637481)
- L-tyrosyl-[protein] => O-phospho-L-tyrosyl-[protein] (catalysed by BTK)
- 2'-deoxyguanosine => 2'-deoxyguanosine0 5'-monophosphate(2−) (catalysed by DGUOK; Rhea 19201)
- 2'-deoxyadenosine => 2'-deoxyadenosine 5'-monophosphate(2−) (catalysed by DGUOK; Rhea 23452)
- GTF2I => GTF2I (catalysed by BTK; PMID 9012831)
- BEND6 -| RBPJ (PMID 23571214)
- Estradiol binds ER1 (ESR1)
- ER1 (ESR1) stimulates SP1
- SP1 stimulates KCNN3
- ARHGAP31 stimulates MAPK3 (PMID 16519628)
- ARHGAP31 stimulates MAPK1 (PMID 16519628)
- ARHGAP31 stimulates CDC42 (PMID 16519628)
- ARHGAP31 stimulates RAC1 (PMID 16519628)
- DOCK6 stimulates CDC42 (PMID 17196961)
- DOCK6 stimulates RAC1 (PMID 17196961)
- SBDS:EFL1 complex binds 60S ribosomal subunit (PMID 17475909)
- Ca²⁺ is required for KCNN3
- K+ -> K⁺ (catalysed by KCNN3)
- DLL4 stimulates NOTCH4 (PMID 11134954, 20616313)
- DLL4 stimulates NOTCH1 (PMID 20616313)
- EIF6 binds 60S ribosomal subunit (cleaved by SBDS:EFL1 complex; PMID 21536732)
- EOGT stimulates NOTCH1 (PMID 33515675)
- EOGT is linked to SHCBP1 (PMID 33515675)
- SHCBP1 stimulates NOTCH1 (PMID 33515675)
- L-serine residue => 3-O-(N-acetyl-β-D-glucosaminyl)-L-seryl-[protein] (catalysed by EOGT; PMID 23671640)
- L-threonine residue => O-(N-acetyl-β-D-glucosaminyl)-L-threonine residue (catalysed by EOGT; PMID 23671640)
- UDP-N-acetyl-α-D-glucosamine => UDP (catalysed by EOGT; PMID 23671640)
- CYBC1 is required for CYBA (PMID 30361506)
- CYBC1 is required for CYBB (PMID 30361506)
- CYBA binds NOX3 (PMID 15824103)

Gene products (38): CYBB, NOTCH4, DLL4, NOTCH1, BTK, SHCBP1, RBPJ, MAPK1, CHCHD2, DOCK6, ESR1, EBNA2, CXXC5, COX4I2, EIF6, NFKB1, CDC42, NOX3, ARHGAP31, TLR9, SP1, EOGT, KCNN3, BEND6, C4orf54, GTF2I, TLR8, SBDS, DGUOK, MAPK3, IBTK, CYBC1, NCF1, NCF2, NCF4, EFL1, CYBA, RAC1

Small molecules: L-threonine residue, viral RNA, O-phospho-L-tyrosyl-[protein], 2'-deoxyguanosine, UDP, L-tyrosyl-[protein], O-(N-acetyl-β-D-glucosaminyl)-L-threonine residue, 3-O-(N-acetyl-β-D-glucosaminyl)-L-seryl-[protein], K+, Estradiol, 2'-deoxyguanosine0 5'-monophosphate(2−), L-serine residue, 2'-deoxyadenosine 5'-monophosphate(2−), UDP-N-acetyl-α-D-glucosamine, 2'-deoxyadenosine, K⁺, Ca²⁺

Diagram labels: causative gene; 2. Genetic syndromes where portal vein hypertension is observed as phenotype; 1. Genes directly associated with PSVD/INCPH: - C4orf54 - DGUOK - KCNN3; X-linked agammaglobulinemia (XLA); Adams-Oliver syndrome; interaction in T-cells; cytoplasm; Shwachmann syndrome; translocation; Chronic granulomatous disease
Notes on components:
- 60S ribosomal subunit: Complex Portal ID
Literature for components:
- DLL4: PMID 15832360
- NOTCH1: PMID 15832360
- BTK: PMID 24741616
- RBPJ: PMID 15832360
- DOCK6: PMID 15832360
- ARHGAP31: PMID 15832360
- EOGT: PMID 15832360
- KCNN3: PMID 26658685
- C4orf54: PMID 28792652
- DGUOK: PMID 26874653
- CYBC1: PMID 18439425
- NCF1: PMID 18439425
- NCF2: PMID 18439425
- NCF4: PMID 18439425
- CYBA: PMID 18439425
References:
- Koot BG et al. (2016) A de novo mutation in KCNN3 associated with autosomal dominant idiopathic non-cirrhotic portal hypertension. J Hepatol. PMID 26658685
- Finch AJ et al. (2011) Uncoupling of GTP hydrolysis from eIF6 release on the ribosome causes Shwachman-Diamond syndrome. Genes Dev. PMID 21536732
- Ueno N et al. (2005) The NADPH oxidase Nox3 constitutively produces superoxide in a p22phox-dependent manner: its regulation by oxidase organizers and activators. J Biol Chem. PMID 15824103
- Yang W et al. (1997) BAP-135, a target for Bruton's tyrosine kinase in response to B cell receptor engagement. Proc Natl Acad Sci U S A. PMID 9012831
- Arnadottir GA et al. (2018) A homozygous loss-of-function mutation leading to CYBC1 deficiency causes chronic granulomatous disease. Nat Commun. PMID 30361506
- Henkel T et al. (1994) Mediation of Epstein-Barr virus EBNA2 transactivation by recombination signal-binding protein J kappa. Science. PMID 8016657
- Besmond C et al. (2018) Mutations in the novel gene FOPV are associated with familial autosomal dominant and non-familial obliterative portal venopathy. Liver Int. PMID 28792652
- García-Márquez A et al. (2015) Defective Guanine Nucleotide Exchange in the Elongation Factor-like 1 (EFL1) GTPase by Mutations in the Shwachman-Diamond Syndrome Protein. J Biol Chem. PMID 25991726
- Yang C et al. (2021) SHCBP1 interacting with EOGT enhances O-GlcNAcylation of NOTCH1 and promotes the development of pancreatic cancer. Genomics. PMID 33515675
- Ganapathi KA et al. (2007) The human Shwachman-Diamond syndrome protein, SBDS, associates with ribosomal RNA. Blood. PMID 17475909
- Yoneya T et al. (2001) Molecular cloning of delta-4, a new mouse and human Notch ligand. J Biochem. PMID 11134954
- Vilarinho S et al. (2016) Recurrent recessive mutation in deoxyguanosine kinase causes idiopathic noncirrhotic portal hypertension. Hepatology. PMID 26874653
- Sith Siramolpiwat et al. (2016) Idiopathic non-cirrhotic portal hypertension Journal of Rare Diseases Research and Treatment. DOI 10.29245/2572-9411/2016/3.1038
- Doyle SL et al. (2007) Signaling by Toll-like receptors 8 and 9 requires Bruton's tyrosine kinase. J Biol Chem. PMID 17932028
- Aras S et al. (2013) Oxygen-dependent expression of cytochrome c oxidase subunit 4-2 gene expression is mediated by transcription factors RBPJ, CXXC5 and CHCHD2. Nucleic Acids Res. PMID 23303788
- Tcherkezian J et al. (2006) The human orthologue of CdGAP is a phosphoprotein and a GTPase-activating protein for Cdc42 and Rac1 but not RhoA. Biol Cell. PMID 16519628
- Liu W et al. (2001) Direct inhibition of Bruton's tyrosine kinase by IBtk, a Btk-binding protein. Nat Immunol. PMID 11577348
- Müller R et al. (2013) The EGF repeat-specific O-GlcNAc-transferase Eogt interacts with notch signaling and pyrimidine metabolism pathways in Drosophila. PLoS One. PMID 23671640
- Pulvirenti F et al. (2014) Idiopathic non cirrhotic portal hypertension and spleno-portal axis abnormalities in patients with severe primary antibody deficiencies. J Immunol Res. PMID 24741616
- Miyamoto Y et al. (2007) Dock6, a Dock-C subfamily guanine nucleotide exchanger, has the dual specificity for Rac1 and Cdc42 and regulates neurite outgrowth. Exp Cell Res. PMID 17196961
- Dai Q et al. (2013) BEND6 is a nuclear antagonist of Notch signaling during self-renewal of neural stem cells. Development. PMID 23571214
- Hsieh JJ et al. (1999) CIR, a corepressor linking the DNA binding factor CBF1 to the histone deacetylase complex. Proc Natl Acad Sci U S A. PMID 9874765
- Feld JJ et al. (2008) Hepatic involvement and portal hypertension predict mortality in chronic granulomatous disease. Gastroenterology. PMID 18439425
- Girard M et al. (2005) Adams-Oliver syndrome and hepatoportal sclerosis: occasional association or common mechanism? Am J Med Genet A. PMID 15832360
- Callahan J et al. (2000) Intracellular forms of human NOTCH1 interact at distinctly different levels with RBP-jkappa in human B and T cells. Leukemia. PMID 10637481
- Brütsch R et al. (2010) Integrin cytoplasmic domain-associated protein-1 attenuates sprouting angiogenesis. Circ Res. PMID 20616313